CS: innate immunity interactions
Curated in InnateDB. Organism: Homo sapiens.

- CS interacts with Stat3 (physical association). pull down, epithelial cell, embryonic kidney cell line, PMID 24013128